Ectodysplasin A signaling in hair follicle development
Mus musculus pathway, WikiPathways WP3652
Classified as: signaling pathway; nuclear factor kappa B signaling pathway; hair follicle cell

Ectodysplasin A protein regulation of hair follicle growth and differentiation through activation Nf-kB pathway occurring by binding of p65/p50 complex. The new protein complex of Nf-kB/p65/p50 activates Wnt and Bmp pathway inhibitors stopping induction/patterning. Nf-kB complex then binds with Ltb and Shh to activate pathways for growth and differentiation. This pathway is based on figure 4 from Cui et al.

Interactions:
- EDA-A1 isoform leads to Edar:Edaradd complex
- Edar:Edaradd complex leads to p50 (Nfkb1):p65 (Rela) complex
- p50 (Nfkb1):p65 (Rela) complex binds Rel (Relb):Nfkb2:Nfkb1:Rela:Relb complex
- Rel (Relb):Nfkb2:Nfkb1:Rela:Relb complex leads to Dkk4:Dkk1 complex
- Rel (Relb):Nfkb2:Nfkb1:Rela:Relb complex leads to Sostdc1
- Rel (Relb):Nfkb2:Nfkb1:Rela:Relb complex binds Gli1:Ptc (Ptch1):Shh complex
- Rel (Relb):Nfkb2:Nfkb1:Rela:Relb complex binds Relb:Ltb complex
- Dkk4:Dkk1 complex inhibits [Wnt Signaling]
- Sostdc1 inhibits [BMP Pathway]
- Gli1:Ptc (Ptch1):Shh complex leads to [Cell Growth]
- Relb:Ltb complex leads to [Cell Differentiation]
- EDA-A5 isoform leads to Edar:Edaradd complex

Genes and proteins (14): Nfkb1, Relb, Eda, Nfkb2, Ltb, Edar, Rela, Dkk4, Sostdc1, Edaradd, Dkk1, Gli1, Ptch1, Shh

Linked pathways: Cell Differentiation; BMP Pathway; Cell Growth; Wnt Signaling
Diagram labels: Induction/Patterning
References:
- Cui CY et al. (2006) Ectodysplasin regulates the lymphotoxin-beta pathway for hair differentiation. Proc Natl Acad Sci U S A. PMID 16738056